# NGDN
Organism: Homo sapiens
Identifier: Q8NEJ9
Protein name: Neuroguidin

Regulation collected from pathway and interaction resources:
1. Binding partners, no direction known: AATF [HINT, IntAct; PMID 33961781, 35271311, 25416956, 30021884]

Intercellular roles and location: intracellular